Reaction: Periplasmic lipopolysaccharide group O:28ab with a long O antigen polysaccharide + undecaprenyl diphosphate = Periplasmic O antigen group O:28ab polysaccharide with a long chain length (25 repeat units) + Core oligosaccharide lipid A
Not balanced or not checked.

The same reaction in each source database:
- BiGG: H+ + Undecaprenyl diphosphate + Periplasmic lipopolysaccharide group O:28ab with a long O antigen polysaccharide = Core oligosaccharide lipid A + Periplasmic O antigen group O:28ab polysaccharide with a long chain length (25 repeat units)

Names: Long O-antigen consisting of 25 repeat units group O:28ab to lipopolysaccharide ligase

Source identifiers: BiGG OA28abLL
MetaNetX MNXR159878
